Text mining of the figure suggests these Homo sapiens genes: CD4, JAK3, JAK1, STAT1

Caption: Current therapies that affect IL-21/IL21R pathway, either on the market or in clinical trials to treat autoimmune diseases. The insert shows the intracellular signaling of IL21R that would likely be occurring in the CD8 T cells, CD4 T cells, and B cells within the tissue simultaneously. NNC0114–0006 is a monoclonal antibody against IL-21 that is currently in clinical trials for RA and type 1 diabetes mellitus; BOS161721 binds to IL-21 so that it can no longer bind the IL21R and currently is in trials for SLE. ATR-107 is a monoclonal antibody against the IL21R. Tofacitinib (JAK1/3 inhibitor) and Upadacitinib (JAK1 inhibitor) prevent IL21R downstream signaling and are in consideration for RA, psoriasis, JIA, vasculitis, and other skin conditions. HL237 is a STAT3 inhibitor with potential for treating RA. Figure image created with BioRender.com.
Paper: New developments implicating IL-21 in autoimmune disease. Heather M. Ren, et al. J Autoimmun. ;122:102689-102689. PMC8293794, F2
Pathway figure: New developments implicating IL-21 in autoimmune disease
